Regulog: Cg2544 - Corynebacteriaceae
Species: Corynebacteriaceae
Database: RegPrecise 3
Regulator family: GntR/Others
Regulator type: Transcription factor
Regulation mode: repressor
Genomes: Corynebacterium efficiens YS-314 (8 genes); Corynebacterium glutamicum ATCC 13032 (4 genes)
Most common sites: CAGTAACATGTTAGTC, GACTAACATGTTACTG, GAGTAACATGTTACCG, CGGTAACATGTTACTC

Regulated gene orthologs, most conserved first:
- cg2544 (Predicted transcriptional regulator, GntR family): 2 of 2 genomes (CE2223, cg2544)
- cg2543 (Putative oxidoreductase): 2 of 2 genomes (CE2222, cg2543)
- cg2542 (Putative permease): 2 of 2 genomes (CE2221, cg2542)
- cg2541 (Conserved hypothetical protein): 2 of 2 genomes (CE2220, cg2540)
- cg2549 (Predicted ABC transporter, substrate-binding protein): 1 of 2 genomes (CE2224)
- cg2550 (Predicted ABC transporter, permease protein 1): 1 of 2 genomes (CE2225)
- cg2551 (Predicted ABC transporter, permease protein 2): 1 of 2 genomes (CE2226)
- cg2552 (Predicted ABC transporter, ATP-binding protein): 1 of 2 genomes (CE2227)
